Ortholog: sodium/hydrogen antiporter
KEGG ortholog K24160
Symbol: NHA1, SOD2

[Functional classification]
* KEGG Orthology (KO) > Brite Hierarchies > Protein families: signaling and cellular processes > Transporters
* Transporters > Other transporters > Electrochemical potential-driven transporters

[Genes in model organisms]
* Saccharomyces cerevisiae (budding yeast): NHA1
* Schizosaccharomyces pombe (fission yeast): sod22, nhe1
* Pseudomonas aeruginosa PAO1: PA2135

[Cross-references]
* COG: COG0025
* GO: 0015385
* TC: 2.A.36.4

[References]
* Ohgaki R et al. Characterization of the ion transport activity of the budding yeast Na+/H+ antiporter, Nha1p, using isolated secretory vesicles. Biochim Biophys Acta 1712:185-96 (2005) PMID:15950597
* Ullah A et al. Structural and functional analysis of transmembrane segment IV of the salt tolerance protein Sod2. J Biol Chem 288:24609-24 (2013) PMID:23836910
